pinolenoyl-lipid (cpd36498) in ModelSEED biochemistry

formula C18H29OR, charge 0; SMILES *C(=O)CCC/C=C\CC/C=C\C/C=C\CCCCC

Synonyms: a (5Z,9Z,12Z)-octadecatrienoyl-containing glycerolipid; a [glycerolipid]-(5Z,9Z,12Z)-octadecatri-5,9,12-enoate; a [glycerolipid]-pinolenate; a [glycerolipid]-pinolenoic acid

MetaCyc pinolenoyl-lipid; ChEBI 88238

Formed in:
- O2 + 2 H+ + 2 FERROCYTOCHROME-B5 + Linoleoyl-groups <=> 2 H2O + 2 FERRICYTOCHROME-B5 + pinolenoyl-lipid (rxn44106)
- O2 + 2 H+ + Linoleoyl-groups + 2 Fe(II)-[cytochrome b5] <=> 2 H2O + pinolenoyl-lipid + 2 Fe(III)-[cytochrome b5] (rxn52237)